cellobiose epimerase
KEGG ortholog K16213
Symbol: cbe, mbe
EC: 5.1.3.11

Reactions catalysed
- Cellobiose <=> 4-O-beta-D-Glucopyranosyl-D-mannose (R01445)
- Mannobiose <=> 4-O-beta-D-Mannopyranosyl-D-glucopyranose (R10810)

Functional classification
- KEGG Orthology (KO) > Not Included in Pathway or Brite > Unclassified: metabolism > Enzymes with EC numbers
- Enzymes > 5. Isomerases > 5.1  Racemases and epimerases > 5.1.3  Acting on carbohydrates and derivatives > 5.1.3.11  cellobiose epimerase

Cross-references
- GO: 0047736

References
- Senoura T et al. New microbial mannan catabolic pathway that involves a novel mannosylglucose phosphorylase. Biochem Biophys Res Commun 408:701-6 (2011) doi:10.1016/j.bbrc.2011.04.095
- Kawahara R et al. Metabolic mechanism of mannan in a ruminal bacterium, Ruminococcus albus, involving two mannoside phosphorylases and cellobiose 2-epimerase: discovery of a new carbohydrate phosphorylase, beta-1,4-mannooligosaccharide phosphorylase. J Biol Chem 287:42389-99 (2012) doi:10.1074/jbc.M112.390336
